SUMO E3 ligases
Signalling relations curated in SPIKE. Organism: Homo sapiens.

Family with members: RANBP2, PIAS1, PIAS2, PIAS3, PIAS4, CBX4, TOPORS